Reaction: L-Glutamate + 3,6-Dideoxy-3-oxo-dTDP-D-glucose <-> 2-Oxoglutarate + dTDP-3-amino-3,6-dideoxy-D-glucose (SABIO-RK)
Pathways: Biosynthesis of nucleotide sugars; Biosynthesis of secondary metabolites; Metabolic pathways; O-Antigen nucleotide sugar biosynthesis; Polyketide sugar unit biosynthesis
KEGG Reaction: R06423